Candidate Homo sapiens genes, from OCR of the figure and alias matching: DAO, TW, MPI, SRF, FLNA, TRADD, TRAF2, MAX, FAS, CD14, MEA1, NLK, REN, MPL

Caption: The mitogen-activated protein kinase (MAPK) signaling pathway and related miRNAs. The red triangle represents up-regulated miRNAs and the green circle represents down-regulated miRNAs.
Paper: Cellular MicroRNA Expression Profile of Chicken Macrophages Infected with Newcastle Disease Virus Vaccine Strain LaSota. Jiaqi Mu, et al. Pathogens. 2019 Sep;8(3):123. PMC6789757, F5
Pathway figure: Mitogen-activated protein kinase (MAPK) signaling pathway and related miRNAs
